MNXR131093: UDP-N-acetylmuramoylpentapeptide-lysine N(6)-alanyltransferase

Reaction: UDP-N-acetyl-alpha-D-muramoyl-L-alanyl-gamma-D-glutamyl-L-lysyl-D-alanyl-D-alanine + L-Alanyl-tRNA(Ala) = UDP-N-acetylmuramoyl-L-alanyl-D-glutamyl-N6-(L-alanyl)-L-lysyl-D- alanyl-D-alanine + a tRNAAla
Not balanced or not checked.
Compounds:
- UDP-N-acetyl-alpha-D-muramoyl-L-alanyl-gamma-D-glutamyl-L-lysyl-D-alanyl-D-alanine (MNXM730303; chebi:70758), C40H62N9O26P2, charge -3, SMILES CC(=O)N[C@H]1[C@@H](OP(=O)([O-])OP(=O)([O-])OC[C@H]2O[C@@H](N3C=CC(=O)NC3=O)[C@H](O)[C@@H]2O)O[C@H](CO)[C@@H](O)[C@@H]1O[C@H](C)C(=O)N[C@@H](C)C(=O)N[C@H](CCC(=O)N[C@@H](CCCC[NH3+])C(=O)N[C@H](C)C(=O)N[C@H](C)C(=O)[O-])C(=O)[O-]
- L-Alanyl-tRNA(Ala) (MNXM741210; sabiorkM:3861), C18H30NO17P2*3, charge 0, SMILES [*]C1OC(COP(=O)(O)OC2C(COP(=O)(O)OC3C(CO)OC([*])C3O)OC([*])C2O)C(OC(=O)C(C)N)C1O
- UDP-N-acetylmuramoyl-L-alanyl-D-glutamyl-N6-(L-alanyl)-L-lysyl-D- alanyl-D-alanine (MNXM739171; sabiorkM:7656), C43H70N10O27P2, charge 0, SMILES CC(O)=N[C@H]1[C@@H](OP(=O)(O)OP(=O)(O)OC[C@H]2O[C@@H](N3C=CC(O)=NC3=O)[C@H](O)[C@@H]2O)O[C@H](CO)[C@@H](O)[C@@H]1OC(C)C(O)=N[C@@H](C)C(O)=N[C@H](CCC(O)=N[C@@H](C)C(=O)O)C(O)=N[C@@H](CCCCN)C(O)=N[C@H](C)C(O)=N[C@H](C)C(=O)O
- a tRNAAla (MNXM89576; metacycM:ALA-tRNAs), C28H34N11O21P3*, charge -3, SMILES [*]OP(=O)([O-])OC[C@H]1O[C@@H](N2C=CC(N)=NC2=O)[C@H](O)[C@@H]1OP(=O)([O-])OC[C@H]1O[C@@H](N2C=CC(N)=NC2=O)[C@H](O)[C@@H]1OP(=O)([O-])OC[C@H]1O[C@@H](N2C=NC3=C(N)N=CN=C32)[C@H](O)[C@@H]1O
EC numbers: 2.3.2.10 (UDP-N-acetylmuramoylpentapeptide-lysine N(6)-alanyltransferase)

The same reaction in each source database:
- SABIO-RK 12119: L-Alanyl-tRNA(Ala) + UDP-N-acetylmuramoyl-L-alanyl-D-glutamyl-L-lysyl-D-alanyl-D-alanine = tRNA(Ala) + UDP-N-acetylmuramoyl-L-alanyl-D-glutamyl-N6-(L-alanyl)-L-lysyl-D- alanyl-D-alanine
